Regulon: HrcA regulon
Species: Rhodococcus erythropolis PR4
Database: RegPrecise 3
Biological process: Heat shock response
Effector: Heat shock
Regulator family: HrcA
Regulator locus tag: RER_37410
Regulog: HrcA - Nocardiaceae
Regulator type: Transcription factor
Regulation mode: repressor
Size: 5 genes in 4 operons
Method: comparative genomics reconstruction; positions are relative to the first gene's start codon

Regulated operons:
Operon groL2
  Sites: CTTGCACTCGGCACGCTCGAGTGCTAA at -265 (score 6.3); TTGGCACTCGCGAACCGTGAGTGCCAG at -230 (score 6.8)
  groL2 (RER_15260): Heat shock protein 60 family chaperone GroEL
Operon groS-groL
  Site: TTGGCACTCTCACGTATAGAGTGCCAA at -151 (score 7)
  groS (RER_19230): Heat shock protein 60 family co-chaperone GroES
  groL (RER_19240): Heat shock protein 60 family chaperone GroEL
Operon hsp18
  Site: CTGGCACTCAAGGTTGCAGAGTGCCAG at -81 (score 6.6)
  hsp18 (RER_12450): Small heat shock protein 18
Operon COG2331
  Site: TTGGCACTGTCACTTGTAGAGTGCTAA at -81 (score 6.7)
  COG2331 (RER_43910): conserved hypothetical protein
